Regulon: SAV1329 regulon
Species: Streptomyces scabiei 87.22
Database: RegPrecise 3
Biological process: Galactosides utilization
Effector: Beta-galactosides
Regulator family: LacI
Regulator locus tag: SCAB_83451
Regulog: SAV1329 - Streptomycetaceae
Regulator type: Transcription factor
Regulation mode: repressor
Size: 6 genes in 2 operons
Method: comparative genomics reconstruction; positions are relative to the first gene's start codon

Regulated operons:
- SAV_1326-SAV_1327-SAV_1328-SAV_1329. Site: TACTGTGAACGCTCACAGAA at -73 (score 7.1). Genes: SAV_1326 (SCAB_83481): Predicted galactosides ABC transporter, substrate-binding protein; SAV_1327 (SCAB_83471): Predicted galactosides ABC transporter, permease protein 1; SAV_1328 (SCAB_83461): Predicted galactosides ABC transporter, permease protein 2; SAV_1329 (SCAB_83451): Predicted galactosides utilization transcriptional regulator, LacI-family.
- lacA-ganA. Site: TTCTGTGAGCGTTCACAGTA at -133 (score 7.1). Genes: lacA (SCAB_83491): Beta-galactosidase (EC 3.2.1.23); ganA (SCAB_83501): Arabinogalactan endo-1,4-beta-galactosidase (EC 3.2.1.89).
